Organism: Leishmania donovani

Sub-pathway: D-glyceraldehyde 3-phosphate and glycerone phosphate from D-glucose
Step 3 of 4: ATP-dependent 6-phosphofructokinase, gene pfk, UniProt Q9BIC6, EC 2.7.1.11
  beta-D-fructose 6-phosphate + ATP = beta-D-fructose 1,6-bisphosphate + ADP + H(+) [RHEA:16109] PMID:12180974
  Cofactors: Mg(2+)
  Regulation: Allosterically activated by AMP.
  Location: Glycosome
  Function: Catalyzes the phosphorylation of D-fructose 6-phosphate to fructose 1,6-bisphosphate by ATP, the first committing step of glycolysis.
  Evidence for the pathway: by sequence model

Pathway: glycolysis (carbohydrate degradation) in Leishmania donovani.
